Fe(II)-[cytochrome c] (cpd41933) in ModelSEED biochemistry

Formed in:
- a quinol [inside] + 2 Fe(III)-[cytochrome c] [outside] <=> 2 H+ [outside] + a_quinone [inside] + 2 Fe(II)-[cytochrome c] [outside] (rxn48685)
- 2 H2O + NH3 + 6 Fe(III)-[cytochrome c] <=> 8 H+ + Nitrite + 6 Fe(II)-[cytochrome c] (rxn48806)
- D-Lactate + 2 Fe(III)-[cytochrome c] <=> Pyruvate + 2 H+ + 2 Fe(II)-[cytochrome c] (rxn48839)
- H2O + Sulfite + 2 Fe(III)-[cytochrome c] <=> Sulfate + 2 H+ + 2 Fe(II)-[cytochrome c] (rxn48898)
- L-Galactono-1,4-lactone + 2 Fe(III)-[cytochrome c] <=> L-Ascorbate + 3 H+ + 2 Fe(II)-[cytochrome c] (rxn48929)
- H2O + NO + Fe(III)-[cytochrome c] <=> 2 H+ + Nitrite + Fe(II)-[cytochrome c] (rxn48968)
- L-Ascorbate + 2 Fe(III)-[cytochrome c] <=> 2 H+ + L-dehydroascorbate + 2 Fe(II)-[cytochrome c] (rxn49016)
- H2O + Glycine + 2 Fe(III)-[cytochrome c] <=> NH3 + Glyoxalate + 2 H+ + 2 Fe(II)-[cytochrome c] (rxn49106)
- 3 H2O + S-disulfanyl-L-cysteinyl-[SoxY protein] + 6 Fe(III)-[cytochrome c] <=> 7 H+ + 6 Fe(II)-[cytochrome c] + S-sulfosulfanyl-L-cysteinyl-[SoxY protein] (rxn49112)
- D-Mannitol + 2 Fe(III)-[cytochrome c] <=> 2 H+ + D-Fructose + 2 Fe(II)-[cytochrome c] (rxn49153)
- L-Lactate + 2 Fe(III)-[cytochrome c] <=> Pyruvate + 2 H+ + 2 Fe(II)-[cytochrome c] (rxn49316)
- 2 Fe(III)-[cytochrome c] + a polyvinyl alcohol <=> 2 H+ + 2 Fe(II)-[cytochrome c] + an oxidized polyvinyl alcohol (rxn49331)
- 2 H2S2O3 + 2 Fe(III)-[cytochrome c] <=> 2 H+ + Tetrathionate + 2 Fe(II)-[cytochrome c] (rxn49357)
- Hydrazine + 4 Fe(III)-[cytochrome c] <=> 4 H+ + N2 + 4 Fe(II)-[cytochrome c] (rxn49532)
- H2O + (CH3)3N + 2 Fe(III)-[cytochrome c] <=> 3 H+ + (CH3)3NO + 2 Fe(II)-[cytochrome c] (rxn49608)
- H2O + Nitrous oxide + 2 Fe(III)-[cytochrome c] <=> 2 H+ + 2 NO + 2 Fe(II)-[cytochrome c] (rxn49933)
- H2S + 2 Fe(III)-[cytochrome c] <=> H+ + S + 2 Fe(II)-[cytochrome c] (rxn49935)
- L-Galactono-1,4-lactone + 4 Fe(III)-[cytochrome c] <=> 5 H+ + L-dehydroascorbate + 4 Fe(II)-[cytochrome c] (rxn50069)
- H2O + lupanine + 2 Fe(III)-[cytochrome c] <=> 2 H+ + 17-hydroxylupanine + 2 Fe(II)-[cytochrome c] (rxn50086)
- H2O + N2 + 2 Fe(III)-[cytochrome c] <=> 2 H+ + Nitrous oxide + 2 Fe(II)-[cytochrome c] (rxn51656)
- n-Butanol + 2 Fe(III)-[cytochrome c] <=> 2 H+ + Butanal + 2 Fe(II)-[cytochrome c] (rxn51731)
- H2O + Hydroxylamine + 4 Fe(III)-[cytochrome c] <=> 5 H+ + Nitrite + 4 Fe(II)-[cytochrome c] (rxn52008)
- Hydroxylamine + 3 Fe(III)-[cytochrome c] <=> 3 H+ + NO + 3 Fe(II)-[cytochrome c] (rxn52009)
- Hydroxylamine + 2 Fe(III)-[cytochrome c] <=> 2 H+ + Nitroxyl + 2 Fe(II)-[cytochrome c] (rxn52010)
- L-Gulonolactone + 2 Fe(III)-[cytochrome c] <=> L-Ascorbate + 3 H+ + 2 Fe(II)-[cytochrome c] (rxn52429)
- H2O + Hydrazine + 3 Fe(III)-[cytochrome c] <=> NH3 + 2 H+ + NO + 3 Fe(II)-[cytochrome c] (rxn52840)
- 1-Alcohol + 2 Fe(III)-[cytochrome c] <=> 2 H+ + an_aldehyde + 2 Fe(II)-[cytochrome c] (rxn53062)
- H2S2O3 + 2 Fe(III)-[cytochrome c] + S-sulfanyl-L-cysteinyl-[SoxY protein] <=> 2 H+ + 2 Fe(II)-[cytochrome c] + S-(2-sulfodisulfanyl)-L-cysteinyl-[SoxY protein] (rxn53102)
- 2-Chloroethanol + 2 Fe(III)-[cytochrome c] <=> 2 H+ + 2-Chloroethanal + 2 Fe(II)-[cytochrome c] (rxn53995)
- H2S2O3 + 2 Fe(III)-[cytochrome c] + L-cysteinyl-[SoxY protein] <=> 2 H+ + 2 Fe(II)-[cytochrome c] + S-sulfosulfanyl-L-cysteinyl-[SoxY protein] (rxn54144)
- H2O + Arsenite + 2 Fe(III)-[cytochrome c] <=> 3 H+ + Arsenate + 2 Fe(II)-[cytochrome c] (rxn54668)
- 2-Propanol + 2 Fe(III)-[cytochrome c] <=> 2 H+ + Acetone + 2 Fe(II)-[cytochrome c] (rxn55212)
- Ethanol + 2 Fe(III)-[cytochrome c] <=> 2 H+ + Acetaldehyde + 2 Fe(II)-[cytochrome c] (rxn55213)
- Optal + 2 Fe(III)-[cytochrome c] <=> 2 H+ + Propanal + 2 Fe(II)-[cytochrome c] (rxn55214)
- H2O + isothiocyanate + 2 Fe(III)-[cytochrome c] <=> 2 H+ + S + Cyanate + 2 Fe(II)-[cytochrome c] (rxn55553)
- NADPH + 2 Fe(III)-[cytochrome c] <=> NADP + H+ + 2 Fe(II)-[cytochrome c] (rxn56368)
Consumed in:
- O2 [inside] + 8 H+ [inside] + 4 Fe(II)-[cytochrome c] [inside] <=> 2 H2O [inside] + 4 H+ [outside] + 4 Fe(III)-[cytochrome c] [inside] (rxn48682)
- Fe+3 + Fe(II)-[cytochrome c] <=> Fe+2 + Fe(III)-[cytochrome c] (rxn48997)
- H2O2 + 2 H+ + 2 Fe(II)-[cytochrome c] <=> 2 H2O + 2 Fe(III)-[cytochrome c] (rxn49077)
- O2 + H+ + Nitroxyl + 2 Fe(II)-[cytochrome c] <=> H2O + Nitrite + 2 Fe(III)-[cytochrome c] (rxn52011)
- 3 H+ + digoxin + 2 Fe(II)-[cytochrome c] <=> dihydrodigoxin + 2 Fe(III)-[cytochrome c] (rxn55275)
- 3 H+ + digitoxin + 2 Fe(II)-[cytochrome c] <=> dihydrodigitoxin + 2 Fe(III)-[cytochrome c] (rxn55276)
- 3 H+ + digoxigenin + 2 Fe(II)-[cytochrome c] <=> dihydrodigoxigenin + 2 Fe(III)-[cytochrome c] (rxn55277)
- 3 H+ + ouabain + 2 Fe(II)-[cytochrome c] <=> dihydroouabain + 2 Fe(III)-[cytochrome c] (rxn55278)
- 3 H+ + ouabagenin + 2 Fe(II)-[cytochrome c] <=> dihydroouabagenin + 2 Fe(III)-[cytochrome c] (rxn55279)